MNXR179589: RXN66-21-(NAD)

Reaction: NADH (MNXM10) + 4alpha-hydroxymethyl-5alpha-cholest-8-en-3beta-ol (MNXM726097) + O2 (MNXM735438) = 4alpha-formyl-5alpha-cholest-8-en-3beta-ol (MNXM1103809) + NAD(+) (MNXM8)
Not balanced or not checked.
Compounds:
- NADH (MNXM10; chebi:57945), C21H27N7O14P2, charge -2, SMILES NC(=O)C1=CN([C@@H]2O[C@H](COP(=O)([O-])OP(=O)([O-])OC[C@H]3O[C@@H](N4C=NC5=C4N=CN=C5N)[C@H](O)[C@@H]3O)[C@@H](O)[C@H]2O)C=CC1
- 4alpha-hydroxymethyl-5alpha-cholest-8-en-3beta-ol (MNXM726097; chebi:87053), C28H48O2, charge 0, SMILES CC(C)CCC[C@@H](C)[C@H]1CC[C@H]2C3=C(CC[C@]12C)[C@@]1(C)CC[C@H](O)[C@@H](CO)[C@@H]1CC3
- O2 (MNXM735438; chebi:15379), O2, charge 0, SMILES O=O
- 4alpha-formyl-5alpha-cholest-8-en-3beta-ol (MNXM1103809; chebi:87054), C28H46O2, charge 0, SMILES CC(C)CCC[C@@H](C)[C@H]1CC[C@H]2C3=C(CC[C@]12C)[C@@]1(C)CC[C@H](O)[C@@H](C=O)[C@@H]1CC3
- NAD(+) (MNXM8; chebi:57540), C21H26N7O14P2, charge -1, SMILES NC(=O)C1=CC=C[N+]([C@@H]2O[C@H](COP(=O)([O-])OP(=O)([O-])OC[C@H]3O[C@@H](N4C=NC5=C4N=CN=C5N)[C@H](O)[C@@H]3O)[C@@H](O)[C@H]2O)=C1

The same reaction in each source database:
- ModelSEED rxn31025 (RXN66-21-(NAD); reac_1224): NADH + O2 + 4alpha-hydroxymethyl-5alpha-cholesta-8-en-3beta-ol = NAD + 4alpha-formyl-5alpha-cholesta-8-en-3beta-ol
